Reaction: a (2E)-15-methylhexadec-2-enoyl-[acp] (MNXM1133800) + H(+) (MNXM1) + NADPH (MNXM738702) = a 15-methylhexadecanoyl-[acp] (MNXM1133801) + NADP(+) (MNXM5)
Mass and charge balanced.
Compounds:
- a (2E)-15-methylhexadec-2-enoyl-[acp] (MNXM1133800; metacycM:15-Methyl-Hexadec-2-enoyl-ACPs), C31H55N3O9PS*2, charge -1, SMILES [*]N[C@@H](COP(=O)([O-])OCC(C)(C)[C@@H](O)C(=O)NCCC(=O)NCCSC(=O)/C=C/CCCCCCCCCCCC(C)C)C([*])=O
- H(+) (MNXM1; mnx:PROTON), H, charge 1, SMILES [H+]
- NADPH (MNXM738702; chebi:57783), C21H26N7O17P3, charge -4, SMILES NC(=O)C1=CN([C@@H]2O[C@H](COP(=O)([O-])OP(=O)([O-])OC[C@H]3O[C@@H](N4C=NC5=C4N=CN=C5N)[C@H](OP(=O)([O-])[O-])[C@@H]3O)[C@@H](O)[C@H]2O)C=CC1
- a 15-methylhexadecanoyl-[acp] (MNXM1133801; metacycM:15-Methylhexadecanoyl-ACPs), C31H57N3O9PS*2, charge -1, SMILES [*]N[C@@H](COP(=O)([O-])OCC(C)(C)[C@@H](O)C(=O)NCCC(=O)NCCSC(=O)CCCCCCCCCCCCCC(C)C)C([*])=O
- NADP(+) (MNXM5; chebi:58349), C21H25N7O17P3, charge -3, SMILES NC(=O)C1=CC=C[N+]([C@@H]2O[C@H](COP(=O)([O-])OP(=O)([O-])OC[C@H]3O[C@@H](N4C=NC5=C4N=CN=C5N)[C@H](OP(=O)([O-])[O-])[C@@H]3O)[C@@H](O)[C@H]2O)=C1

The same reaction in each source database:
- MetaCyc: a 15-methylhexadecanoyl-[acp] + NADP+ <= a (2E)-15-methylhexadec-2-enoyl-[acp] + NADPH + H+

Names: enoyl-[acyl-carrier-protein] reductase (NADPH, Si-specific); enoyl-[acyl-carrier-protein] reductase
EC numbers: 1.3.1.10 (enoyl-[acyl-carrier-protein] reductase (NADPH, Si-specific)); 1.3.1.104 (enoyl-[acyl-carrier-protein] reductase)
Source identifiers: MetaCyc RXN-21673
MetaNetX MNXR193320
